MNXR202719: reaction in the MetaNetX namespace

Reaction: UTP + GTP = 2 diphosphate + 3',3'-cGMP-UMP
Mass and charge balanced.
Compounds:
- UTP (MNXM1101474; chebi:46398), C9H11N2O15P3, charge -4, SMILES O=C1C=CN([C@@H]2O[C@H](COP(=O)([O-])OP(=O)([O-])OP(=O)([O-])[O-])[C@@H](O)[C@H]2O)C(=O)N1
- GTP (MNXM1103553; chebi:37565), C10H12N5O14P3, charge -4, SMILES NC1=NC2=C(N=CN2[C@@H]2O[C@H](COP(=O)([O-])OP(=O)([O-])OP(=O)([O-])[O-])[C@@H](O)[C@H]2O)C(=O)N1
- diphosphate (MNXM11; chebi:33019), HO7P2, charge -3, SMILES [H]OP(=O)([O-])OP(=O)([O-])[O-]
- 3',3'-cGMP-UMP (MNXM1379899; chebi:197444), C19H21N7O15P2, charge -2, SMILES NC1=NC2=C(N=CN2[C@@H]2O[C@@H]3COP(=O)([O-])O[C@H]4[C@@H](O)[C@H](N5C=CC(=O)NC5=O)O[C@@H]4COP(=O)([O-])O[C@H]3[C@H]2O)C(=O)N1

The same reaction in each source database:
- Rhea 77707: UTP + GTP = 3',3'-cGMP-UMP + 2 diphosphate
